# ddr-2
Organism: Caenorhabditis elegans
Protein name: Discoidin domain-containing receptor tyrosine kinase B

Ligands in cell-cell communication lists:
- col-99 (Putative cuticle collagen 99): listed by Armingol 2022; Cell adhesion; ecm-component; Collagen to Discoidin domain receptor; literature supported
- emb-9 (Collagen alpha-1(IV) chain): listed by Armingol 2022; Cell adhesion; ecm-component; Collagen to Discoidin domain receptor; literature supported